Organism: Homo sapiens

Ligands in cell-cell communication lists:
CELSR1 (Cadherin EGF LAG seven-pass G-type receptor 1): listed by NicheNet v1; predicted

Receptor: HLA-DRA
Protein name: HLA class II histocompatibility antigen, DR alpha chain